Methylmalonate-semialdehyde dehydrogenase [acylating], mitochondrial (ALDH6A1, UniProt Q02252)

Organism: Homo sapiens
EC: 1.2.1.18; 1.2.1.27
Copies in the complex: 4

Function
Plays a role in valine and pyrimidine metabolism. Binds fatty acyl-CoA.

Reactions catalysed
Malonic semialdehyde + Coenzyme A + NAD => Acetyl-CoA + Carbon dioxide + NADH
(S)-Methylmalonic acid semialdehyde + Water + NAD + Coenzyme A => Propionyl-CoA + NADH + Hydrogen carbonate
(S)-Methylmalonic acid semialdehyde => Propionyl-CoA
Malonic semialdehyde => Acetyl-CoA